(5E)-3-imino-4-sulfanyl-5-(sulfanylmethylidene)pyrrolidin-2-one (cpd32000) in ModelSEED biochemistry

formula C5H6N2OS2, charge 0, mass 174.235; SMILES N=C1C(=O)N/C(=C/S)C1S; InChIKey NPIQAWSIYDPIFA-LLCPMXLLSA-N

MetaCyc CPD-18201

Formed in:
- Acceptor + (5E)-3-amino-4-sulfanyl-5-(sulfanylmethylidene)pyrrolidin-2-one <=> H+ + Donor-H2 + (5E)-3-imino-4-sulfanyl-5-(sulfanylmethylidene)pyrrolidin-2-one (rxn46628)
Consumed in:
- (5E)-3-imino-4-sulfanyl-5-(sulfanylmethylidene)pyrrolidin-2-one <=> H+ + dithioholothin (rxn45457)